Reaction: CTP + Dihydrolipoate <-> H2O + dCTP + Lipoate (SABIO-RK)

Lactobacillus leichmannii: ribonucleoside-triphosphate reductase (EC 1.17.4.2).
  Dihydrolipoate + CTP => H2O + dCTP + Lipoate; rate law Michaelis-Menten; pH 7.5, 37 °C; concentration(CTP) 0.0005 to 0.005 M, concentration(unknown compound) 0.032 mg/ml, concentration(Dihydrolipoate) 0.03 M, concentration(Mg2+) 0.02 M, concentration(Coenzyme B12) 4e-06 M, Km(CTP) 0.0017 M, concentration(ATP) 0.008 M
Lactobacillus leichmannii: ribonucleoside-triphosphate reductase (EC 1.17.4.2), rtpR (Q59490). Source: Purification and properties of cobamide-dependent ribonucleotide reductase from Lactobacillus leichmannii (PMID 5924645).
  Dihydrolipoate + CTP => H2O + dCTP + Lipoate; cofactor Mg2+, Coenzyme B12; pH 7.5, 37 °C; concentration(unknown compound) 0.032 mg/ml, concentration(Dihydrolipoate) 0.03 M, concentration(Coenzyme B12) 4e-06 M, Km(CTP) 0.0095 M, concentration(CTP) 0 to 0.0026 M, concentration(Mg2+) 0.02 M
  CTP + Dihydrolipoate => dCTP + H2O + Lipoate; activated by dATP; cofactor Coenzyme B12, Mg2+; pH 7.5, 37 °C; concentration(Dihydrolipoate) 0.03 M, concentration(Mg2+) 0.02 M, concentration(CTP) 0 to 0.0026 M, concentration(Coenzyme B12) 4e-06 M, Km(CTP) 0.0017 M, concentration(dATP) 0.008 M, concentration(unknown compound) 0.032 mg/ml
  Dihydrolipoate + CTP => H2O + Lipoate + dCTP; activated by ATP; cofactor Coenzyme B12, Mg2+; rate law Michaelis-Menten; pH 7.5, 37 °C; concentration(Dihydrolipoate) 0.03 M, concentration(unknown compound) 0.032 mg/ml, concentration(ATP) 0.008 M, Km(Coenzyme B12) 5.8e-07 M, concentration(Mg2+) 0.02 M, concentration(Coenzyme B12) 0 to 4e-05 M, concentration(CTP) 0.0026 M
  CTP + Dihydrolipoate => H2O + Lipoate + dCTP; activated by ATP; cofactor Mg2+, Coenzyme B12; rate law Michaelis-Menten; pH 7.5, 37 °C; concentration(ATP) 0 to 0.03 M, concentration(unknown compound) 0.032 mg/ml, concentration(CTP) 0.0026 M, concentration(Coenzyme B12) 4e-06 M, Km(ATP) 0.0023 M, concentration(Mg2+) 0.02 M, concentration(Dihydrolipoate) 0.03 M